RNF168: pathway-derived functional interactions
Reactome functional interaction network. Organism: Homo sapiens.

RNF168 acts on [catalysis, shared input] RPS27A, SUMO2, UBA52, UBB, UBC, UBE2I.
RNF168 is acted on by [catalysis, same complex, shared input] CHEK2, PIAS4.
RNF168 is acted on by [catalysis] PPP5C, RNF4.
RNF168 is functionally linked, without direction, to [same complex, shared input] ABRAXAS1, ATM, BABAM1, BABAM2, BARD1, BRCA1, BRCC3, DCLRE1C, H2AX, H3-4, H4C1, HERC2, KAT5, KDM4A, KDM4B, MDC1, MRE11, NBN, NSD2, PAXIP1, RAD50, RIF1, RNF8, TP53BP1, UBE2N, UBE2V2, UIMC1.
RNF168 is functionally linked, without direction, to [shared input] SUMO1, XRCC5, XRCC6.